N4x-N4y:*-C1b:C8x+N5x-C8x+N5x
KEGG reaction class RC00164 (atom-type changes at the reaction centre, the different atoms and the matched atoms)

Substrate-product pairs
* Pyrazole / 3-(Pyrazol-1-yl)-L-alanine

Reactions
* L-Serine + Pyrazole <=> 3-(Pyrazol-1-yl)-L-alanine + H2O (R02378)
* O-Acetyl-L-serine + Pyrazole <=> 3-(Pyrazol-1-yl)-L-alanine + Acetate (R03134)
